L-methionine biosynthesis II (MetaCyc pathway; reactions matched in BKMS-react)

- methionine synthase (EC 2.1.1.13) [Homo sapiens MTR; Mus musculus Mtr; Escherichia coli K-12 metH]; 5-methyltetrahydropteroyltriglutamate-homocysteine S-methyltransferase (EC 2.1.1.14) [Saccharomyces cerevisiae S288C MET6; Escherichia coli K-12 metE; Arabidopsis thaliana MS1, MS2, MS3; Bacillus subtilis subsp. subtilis str. 168 metE]: 5-methyltetrahydropteroyltri-L-glutamate + L-homocysteine = tetrahydropteroyltri-L-glutamate + L-methionine
   note: natural substrates
   ids: KEGG R04405; MetaCyc HOMOCYSMET-RXN; BRENDA BR40568
- homoserine kinase (EC 2.7.1.39) [Saccharomyces cerevisiae S288C THR1; Escherichia coli K-12 thrB; Arabidopsis thaliana HSK; Bacillus subtilis subsp. subtilis str. 168 thrB]: ATP + L-homoserine = ADP + O-phospho-L-homoserine
   note: natural substrates
   ids: KEGG R01771; MetaCyc HOMOSERKIN-RXN; SABIO-RK 1866; BRENDA BR47776
- cystathionine gamma-synthase (EC 2.5.1.48) [Saccharomyces cerevisiae S288C STR2, YML082W; Escherichia coli K-12 metB]: O-phospho-L-homoserine + L-cysteine = L-cystathionine + phosphate
   note: natural substrates
   ids: MetaCyc CYSPH-RXN; SABIO-RK 13007; BRENDA BS354338
- no enzyme assigned; cysteine-S-conjugate beta-lyase (EC 4.4.1.13) [Homo sapiens KYAT1, KYAT3; Mus musculus Kyat1, Kyat3; Saccharomyces cerevisiae S288C IRC7, STR3; Escherichia coli K-12 malY, metC; Arabidopsis thaliana At3g57050; Bacillus subtilis subsp. subtilis str. 168 patB, metC]: L-cystathionine = L-homocysteine + 2-aminoprop-2-enoate
   note: natural substrates
   ids: MetaCyc RXN-15131; BRENDA BR51162
-  (EC SPONTANEOUS); tryptophanase (EC 4.1.99.1) [Escherichia coli K-12 tnaA]; tyrosine phenol-lyase (EC 4.1.99.2); L-serine ammonia-lyase (EC 4.3.1.17) [Homo sapiens SDS, SDSL, SRR; Mus musculus Sds, Sdsl, Srr; Saccharomyces cerevisiae S288C CHA1, SDL1, YIL168W; Escherichia coli K-12 sdaA, sdaB, tdcB, tdcG; Arabidopsis thaliana SR; Bacillus subtilis subsp. subtilis str. 168 sdaAA, sdaAB]; cysteine-S-conjugate beta-lyase (EC 4.4.1.13) [Homo sapiens KYAT1, KYAT3; Mus musculus Kyat1, Kyat3; Saccharomyces cerevisiae S288C IRC7, STR3; Escherichia coli K-12 malY, metC; Arabidopsis thaliana At3g57050; Bacillus subtilis subsp. subtilis str. 168 patB, metC]; L-cysteate sulfo-lyase (EC 4.4.1.25); L-cysteine desulfidase (EC 4.4.1.28) [Escherichia coli K-12 metC; Arabidopsis thaliana LCD]; L-cystine beta-lyase (EC 4.4.1.35) [Arabidopsis thaliana CORI3]: 2-aminoprop-2-enoate = 2-iminopropanoate
   note: natural substrates
   ids: MetaCyc RXN-15124; BRENDA BR50834
- 2-iminobutanoate/2-iminopropanoate deaminase (EC 3.5.99.10) [Homo sapiens RIDA; Mus musculus Rida; Escherichia coli K-12 ridA; Arabidopsis thaliana RIDA; Bacillus subtilis subsp. subtilis str. 168 ridA]; tryptophanase (EC 4.1.99.1) [Escherichia coli K-12 tnaA]; tyrosine phenol-lyase (EC 4.1.99.2); L-serine ammonia-lyase (EC 4.3.1.17) [Homo sapiens SDS, SDSL, SRR; Mus musculus Sds, Sdsl, Srr; Saccharomyces cerevisiae S288C CHA1, SDL1, YIL168W; Escherichia coli K-12 sdaA, sdaB, tdcB, tdcG; Arabidopsis thaliana SR; Bacillus subtilis subsp. subtilis str. 168 sdaAA, sdaAB]; cysteine-S-conjugate beta-lyase (EC 4.4.1.13) [Homo sapiens KYAT1, KYAT3; Mus musculus Kyat1, Kyat3; Saccharomyces cerevisiae S288C IRC7, STR3; Escherichia coli K-12 malY, metC; Arabidopsis thaliana At3g57050; Bacillus subtilis subsp. subtilis str. 168 patB, metC]; L-cysteate sulfo-lyase (EC 4.4.1.25); L-cysteine desulfidase (EC 4.4.1.28) [Escherichia coli K-12 metC; Arabidopsis thaliana LCD]; L-cystine beta-lyase (EC 4.4.1.35) [Arabidopsis thaliana CORI3]: 2-iminopropanoate + H2O = pyruvate + NH3
   note: natural substrates
   ids: MetaCyc RXN-15127; BRENDA BR50835
Gene names in square brackets are Swiss-Prot proteins with that EC number.